Possible Homo sapiens genes, matched automatically to the figure's text: CISH

Caption: Benzoate degradation pathway. As depicted in the map, after benzoate uptake, cytoplasmic benzoate is converted to 1,6-dihydroxy-cis-2,4-cyclohexadiene-1-carboxylic. Since oxygen is one of the reactants, lowering the flux of oxygen uptake would in turn decrease the flux of this reaction, and the whole pathway would be less active, carrying lower flux values. This map shows only a part of metabolism.
Paper: Modeling the Differences in Biochemical Capabilities of Pseudomonas Species by Flux Balance Analysis: How Good Are Genome-Scale Metabolic Networks at Predicting the Differences?. Parizad Babaei, et al. ScientificWorldJournal. 2014;2014:416289. PMC3953581, F2
Pathway figure: Benzoate degradation pathway
